# mdtG

Organism: Escherichia coli K-12 MG1655
Source: RegulonDB 14.5
Location: 1114264-1115490, reverse strand
Promoter sequences: the transcription start is the capital letter

Genes in order:
1. mdtG (b1053): efflux pump MdtG

Transcription units:
- mdtG; repressed by Nac. Weak evidence, PMID 21097628.
